Target: TCF24
Organism: Homo sapiens
Identifier: Q7RTU0
Protein name: Transcription factor 24

Regulation collected from pathway and interaction resources:
- Binding partners, no direction known: TCF4 [HINT, HuRI; PMID 33961781]

Intercellular roles and location: intracellular